C1a-C2a:*-*:C1y-C2y; C1y-C2y:*-*:C1a+C1z+C7x-C2a+C1z+C7x
KEGG reaction class RC03059 (atom-type changes at the reaction centre, the different atoms and the matched atoms)

[Substrate-product pairs]
Pentalenolactone E / Pentalenolactone D

[Reactions]
Pentalenolactone D + 2-Oxoglutarate + Oxygen <=> Pentalenolactone E + Succinate + CO2 + H2O (R10143)
